A KEGG ortholog group

[Reactions catalysed]
16 ATP + Nitrogen + 8 Reduced ferredoxin + 8 H+ + 16 H2O <=> 16 Orthophosphate + 16 ADP + 8 Oxidized ferredoxin + 2 Ammonia + Hydrogen (R05185)
Acetylene + Reduced ferredoxin + 2 H+ + ATP + H2O <=> Ethylene + Oxidized ferredoxin + ADP + Orthophosphate (R05496)

[Pathways]
Chloroalkane and chloroalkene degradation (map00625)
Nitrogen metabolism (map00910)
Metabolic pathways (map01100)
Microbial metabolism in diverse environments (map01120)
Nitrogen cycle (map01310)

[Modules]
Nitrogen fixation, nitrogen => ammonia (M00175)
Nitrogen cycle (M01069)

[Functional classification]
Enzymes > 1. Oxidoreductases > 1.18  Acting on iron-sulfur proteins as donors > 1.18.6  With dinitrogen as acceptor > 1.18.6.1  nitrogenase

This ortholog is nitrogenase delta subunit.
KEGG ortholog K00531
Symbol: anfG
EC: 1.18.6.1

[Cross-references]
GO: 0016163

[References]
Joerger RD et al. Nucleotide sequence and mutational analysis of the structural genes (anfHDGK) for the second alternative nitrogenase from Azotobacter vinelandii. J Bacteriol 171:1075-86 (1989) PMID:2644222
